Target: MOB1A
Organism: Homo sapiens
Identifier: Q9H8S9
Protein name: MOB kinase activator 1A

Regulation collected from pathway and interaction resources:
STK3 (Serine/threonine-protein kinase 3) activates MOB1A [HINT, IntAct, KEGG, PhosphoSite, RLIMS-P, SIGNOR, Sparser, dbPTM, iPTMnet; PMID 18362890, 23972470, 24255178, 26108669, 32513747, 21808241, 23431053, 30038061]
STK4 (Serine/threonine-protein kinase 4) activates MOB1A [HINT, IntAct, Lit-BM-17, SIGNOR, iPTMnet; PMID 21516123, 23386615, 24255178, 28373298, 35027733, 21808241, 23431053]
AR (Androgen receptor) regulates transcription of MOB1A [HTRIdb; PMID 20610535]
hsa-miR-186 targets the mRNA of MOB1A [miRTarBase; PMID 33413543]
Phosphorylation at Thr12 by STK3 [PhosphoSite, SIGNOR, Sparser; PMID 21808241, 23431053, 30038061]; STK4 [SIGNOR; PMID 21808241, 23431053]
Phosphorylation at Thr35 by STK3 [PhosphoSite, SIGNOR, Sparser; PMID 21808241, 23431053, 30038061]; STK4 [SIGNOR; PMID 21808241, 23431053]
Phosphorylation at Thr74 by STK3 [PhosphoSite, RLIMS-P, SIGNOR, Sparser, dbPTM; PMID 18362890]
Binding partners, no direction known: CCDC85B [HPRD, SPIKE; PMID 16189514]; KANK2 [HuRI, IntAct; PMID 25416956, 32296183]; KXD1 [HPRD, HuRI, IntAct; PMID 16189514, 32296183]; SEPTIN3 [HuRI, IntAct; PMID 25416956, 32296183]; STK38 [HINT, SPIKE; PMID 15197186, 25852190, 17145710]; STK38L [HINT, IntAct, SPIKE; PMID 15197186, 17353931, 24366813, 25852190, 28947795, 33961781, 35271311, 17145710]; TDO2 [HuRI, IntAct; PMID 25416956, 32296183]

Intercellular roles and location: intracellular